A glycan

## Properties
- Mass: 1461.3 (Asn)
- Composition: (Gal)1 (GlcNAc)4 (Man)3 (Asn)1

This glycan is (Gal)1 (GlcNAc)4 (Man)3 (Asn)1.
KEGG glycan G10815

## Cross-references
- CCSD
- GlyTouCan: G43677TG
- JCGGDB: JCGG-STR000093
